# BRCA2-interacting transcriptional repressor EMSY
KEGG ortholog K25790
Symbol: EMSY

[Functional classification]
* KEGG Orthology (KO) > Brite Hierarchies > Protein families: genetic information processing > Chromosome and associated proteins
* KEGG Orthology (KO) > Brite Hierarchies > Protein families: genetic information processing > DNA repair and recombination proteins
* Chromosome and associated proteins > Eukaryotic type > Histone modification proteins > HDAC complexes > Other HDAC associated proteins
* DNA repair and recombination proteins > Eukaryotic type > DSBR (double strand breaks repair) > HR (homologous recombination) > Other HR factors

[Genes in model organisms]
* Homo sapiens (human): EMSY
* Mus musculus (house mouse): Emsy
* Drosophila melanogaster (fruit fly): CG15356
* Rattus norvegicus (rat): Emsy
* Danio rerio (zebrafish): emsy

[References]
* Hughes-Davies L et al. EMSY links the BRCA2 pathway to sporadic breast and ovarian cancer. Cell 115:523-35 (2003) doi:10.1016/s0092-8674(03)00930-9
